ZNF114
Organism: Homo sapiens
Identifier: Q8NC26
Protein name: Zinc finger protein 114

Regulation collected from pathway and interaction resources:
1. Transcription factors without a cited paper, each regulates transcription of ZNF114: STAT1 [KEGG, PAZAR, DoRothEA confidence A]
2. Binding partners, no direction known: CLIP4 [HuRI, IntAct; PMID 25416956, 31515488, 32296183]; KLHL2 [HuRI, IntAct; PMID 25416956, 31515488, 32296183]; ZNF114 [HuRI, IntAct; PMID 25416956, 32296183]

Intercellular roles and location: intracellular